# Saccharopinuria/Hyperlysinemia II (SMP0000239, PW000112)

Organism: Homo sapiens
Category: Metabolite Pathway / Disease

## Description
Saccharopinuria (also known as: saccharopinemia, saccharopine dehydrogenase deficiency, and alpha-aminoadipic semialdehyde synthase deficiency) is caused by a partial deficiency of aminoadipic semialdehyde synthase (AASS) enzyme and causes an increase in saccharopine in the urine. Saccharopinuria is another form of hyperlysinemia. AASS has lysine ketoglutarate reductase (LKR) and saccharopine dehydrogenase (SDH) activity. AASS acts in the first 2 steps in lysine degradation. A defect in this enzyme results in accumulation of citrulline, lysine and saccharopin in the plasma; lysine in the spinal fluid; and citrulline, lysine and saccharopine in the urine. Symptoms include growth and mental retardation.

## Reactions
1. Transport: L-Lysine [Extracellular Space] => L-Lysine [Cytoplasm]; transporter: Low affinity cationic amino acid transporter 2 (SLC7A2)
2. Transport: L-Lysine [Cytoplasm] => L-Lysine [Mitochondrion]; transporter: Mitochondrial ornithine transporter 2 (SLC25A2)
3. L-Lysine + Oxoglutaric acid + NADPH => Saccharopine + Water + NADP; enzyme: Alpha-aminoadipic semialdehyde synthase, mitochondrial (AASS); in Mitochondrion
4. NAD + Saccharopine + Water => L-Glutamic acid + Allysine + NADH; enzyme: Alpha-aminoadipic semialdehyde synthase, mitochondrial (AASS); in Mitochondrion
5. Transport: Allysine [Mitochondrion] => Allysine [Cytoplasm]
6. NAD + Water + Allysine => Aminoadipic acid + NADH; enzyme: Alpha-aminoadipic semialdehyde dehydrogenase (ALDH7A1); in Mitochondrion
7. Oxoglutaric acid + Aminoadipic acid <=> L-Glutamic acid + Oxoadipic acid; enzyme: Kynurenine/alpha-aminoadipate aminotransferase, mitochondrial (AADAT); in Mitochondrion
8. Coenzyme A + Oxoadipic acid => Carbon dioxide + Glutaryl-CoA; enzyme: Oxoglutarate dehydrogenase complex (DLST, DLD, DHTKD1); EC 1.2.4.2; in Mitochondrion
9. electron-transfer flavoprotein + Glutaryl-CoA => Carbon dioxide + Reduced electron-transfer flavoprotein + Crotonoyl-CoA; enzyme: Glutaryl-CoA dehydrogenase, mitochondrial (GCDH); EC 1.3.8.6; in Mitochondrion
10. Oxygen + L-Pipecolic acid => (S)-2,3,4,5-Tetrahydropiperidine-2-carboxylate + Hydrogen peroxide; enzyme: Peroxisomal sarcosine oxidase (PIPOX); in Peroxisome
11. Water + (S)-2,3,4,5-Tetrahydropiperidine-2-carboxylate <=> Allysine; spontaneous
12. 3-Hydroxybutyryl-CoA <=> Water + Crotonoyl-CoA; enzyme: Enoyl-CoA hydratase, mitochondrial (ECHS1); EC 4.2.1.17; in Mitochondrion
13. NAD + 3-Hydroxybutyryl-CoA => Acetoacetyl-CoA + Hydrogen Ion + NADH; enzyme: Hydroxyacyl-coenzyme A dehydrogenase, mitochondrial (HADH); EC 1.1.1.35; in Mitochondrion
14. 2 Acetyl-CoA <=> Acetoacetyl-CoA + Coenzyme A; enzyme: Acetyl-CoA acetyltransferase, mitochondrial (ACAT1); EC 2.3.1.9; in Mitochondrion

## Linked pathways
Citric Acid Cycle (SMP0000057) via Acetyl-CoA; Biotin Metabolism (SMP0000066) via L-Lysine

## Proteins
Enoyl-CoA hydratase, mitochondrial (ECHS1, P30084); Alpha-aminoadipic semialdehyde dehydrogenase (ALDH7A1, P49419); Acetyl-CoA acetyltransferase, mitochondrial (ACAT1, P24752); Peroxisomal sarcosine oxidase (PIPOX, Q9P0Z9); Hydroxyacyl-coenzyme A dehydrogenase, mitochondrial (HADH, Q16836); Kynurenine/alpha-aminoadipate aminotransferase, mitochondrial (AADAT, Q8N5Z0); Alpha-aminoadipic semialdehyde synthase, mitochondrial (AASS, Q9UDR5); Dihydrolipoyllysine-residue succinyltransferase component of 2-oxoglutarate dehydrogenase complex, mitochondrial (DLST, P36957); Mitochondrial ornithine transporter 2 (SLC25A2, Q9BXI2); Low affinity cationic amino acid transporter 2 (SLC7A2, P52569); Probable 2-oxoglutarate dehydrogenase E1 component DHKTD1, mitochondrial (DHTKD1, Q96HY7); Dihydrolipoyl dehydrogenase, mitochondrial (DLD, P09622); Glutaryl-CoA dehydrogenase, mitochondrial (GCDH, Q92947)

## Metabolites
(S)-2,3,4,5-Tetrahydropiperidine-2-carboxylate; 3-Hydroxybutyryl-CoA; Acetoacetyl-CoA; Acetyl-CoA; Allysine; Aminoadipic acid; Carbon dioxide; Coenzyme A; Crotonoyl-CoA; Glutaryl-CoA; Hydrogen Ion; Hydrogen peroxide; L-Glutamic acid; L-Lysine; L-Pipecolic acid; NAD; NADH; NADP; NADPH; Oxoadipic acid; Oxoglutaric acid; Oxygen; Reduced electron-transfer flavoprotein; Saccharopine; Water; electron-transfer flavoprotein

## References
PMID 1685795, PMID 9590025, PMID 5690339, PMID 10775527, PMID 12853948, PMID 463877, PMID 20207735, PMID 17068770, PMID 8088832, PMID 12126930, PMID 14702039